DUSP19 (Homo sapiens): relations recorded in Comparative Toxicogenomics Database
Pathway Commons computed the links between genes from records about chemicals. Many just mean that two genes share a chemical or a treatment in the cited papers.

DUSP19 is affected by CGP 52608 [PMID 28238834]; N(alpha)-methyl-L-tryptophan [PMID 31054353]; S-(1,2-dichlorovinyl)-L-cysteine [PMID 35811015]; bisphenol A [PMID 31715268]; bisphenol F [PMID 31601247]; cisplatin [PMID 27392435]; copper(II) sulfate [PMID 19549813]; crocidolite asbestos [PMID 29523930]; doxorubicin [PMID 29803840]; formaldehyde [PMID 27664576]; fulvestrant [PMID 31601247]; hydrogen peroxide [PMID 18951874]; hydroquinone [PMID 31256213]; methylisothiazolinone [PMID 31629900]; sodium arsenite [PMID 22714537]; temozolomide [PMID 31758290]; theophylline [PMID 18951874].
DUSP19 is in a complex with RORA.